MNXR176199: OGA

Reaction: Protein-L-serines (MNXM680861) + N-acetyl-alpha-D-glucosamine (MNXM97255) = Protein-N-acetyl-D-glucosamin-L-serine (MNXM680865) + H2O (WATER)
Mass and charge balanced.
Compounds:
- Protein-L-serines (MNXM680861; seedM:cpd27943), C3H6NO2*2, charge 1, SMILES [*][NH2+][C@@H](CO)C([*])=O
- N-acetyl-alpha-D-glucosamine (MNXM97255; chebi:44278), C8H15NO6, charge 0, SMILES CC(=O)N[C@@H]1[C@@H](O)[C@H](O)[C@@H](CO)O[C@@H]1O
- Protein-N-acetyl-D-glucosamin-L-serine (MNXM680865; seedM:cpd27944), C11H19N2O7*2, charge 1, SMILES [*][NH2+]C(CO[C@@H]1O[C@H](CO)[C@@H](O)[C@H](O)[C@H]1NC(C)=O)C([*])=O
- H2O (WATER; mnx:WATER), H2O, charge 0, SMILES [H]O[H]
EC numbers: 3.2.1.169 (protein O-GlcNAcase)

The same reaction in each source database:
- ModelSEED rxn22218 (OGA; BtGH84; O-GlcNAc hydrolase; O-GlcNAcase; RXN-11892.c; [protein]-3-O-(N-acetyl-D-glucosaminyl)-L-serine/threonine N-acetylglucosaminyl hydrolase; glycoside hydrolase O-GlcNAcase; protein O-GlcNAcase): H2O + Protein-N-acetyl-D-glucosamin-L-serine = N-acetyl-alpha-D-glucosamine + Protein-L-serines
